# Histone deacetylases, class I
Organism: Homo sapiens
Source: HGNC, mainclass

Members (4):
HDAC1, HDAC2, HDAC3, HDAC8